Pathway figure: KEGG pathway for Huntington's disease (proteins identified in our study of the PBMC proteome are highlighted by red stars)
Paper: In-Depth Profiling of the Peripheral Blood Mononuclear Cells Proteome for Clinical Blood Proteomics. Saša Končarević, et al. Int J Proteomics. 2014;2014:129259. PMC3958665, F6
Candidate Homo sapiens genes, from OCR of the figure and alias matching: MSN, REST, HIP1, TAP2, TBP, BAX, SET
